Organism: Shewanella sp ANA-3
Source: RegPrecise 3
Regulator type: RNA regulatory element
Size: 4 genes in 1 operons
Method: comparative genomics reconstruction; positions are relative to the first gene's start codon

Regulated operons:
- leuA-leuB-leuC-leuD. Element: TCGATAGATAGGCAA... at -111 (score 23.8). Genes: leuA (Shewana3_3761): 2-isopropylmalate synthase (EC 2.3.3.13); leuB (Shewana3_3760): 3-isopropylmalate dehydrogenase (EC 1.1.1.85); leuC (Shewana3_3759): 3-isopropylmalate dehydratase large subunit (EC 4.2.1.33); leuD (Shewana3_3758): 3-isopropylmalate dehydratase small subunit (EC 4.2.1.33).

Regulon: Leu_leader regulon
Biological process: Branched-chain amino acid biosynthesis
Regulator family: RF00512
Regulog: Leu_leader - Shewanellaceae
